Microfluidic Electroceuticals Platform for Therapeutic Strategies of Intervertebral Disc Degeneration: Effects of Electrical Stimulation on Human Nucleus Pulposus Cells under Inflammatory Conditions
Microfluidic Electroceuticals Platform for Therapeutic Strategies of Intervertebral Disc Degeneration: Effects of Electrical Stimulation on Human Nucleus Pulposus Cells under Inflammatory Conditions. Tae-Won Kim, et al. Int J Mol Sci. 2022 Sep;23(17):10122. PMC9456475, F4

Schematic summary of the interaction between human NP and macrophages in the in vitro model and effects of ES on the degenerative IVD models. In this study, we first confirmed that soluble factors derived from macrophages activate the NF-κB signaling pathway in human NP cells, inducing the protein production of IL-6, IL-8, MMP-1, and MMP-3 via translocation of NF-κB p65 protein into the nucleus. Second, we also mimicked a degenerative IVD in vitro model by coculturing human NP cells and macrophages by using a newly developed microfluidic platform. The interactions between the human NP cells and macrophages induced inflammatory milieu through the production of inflammatory mediators and ECM-modifying enzymes. Third, ES demonstrated an inhibitory effect of the production of inflammatory mediators IL-6 and IL-8 in human NP cells under these conditions. Cumulatively, these findings can provide therapeutic target molecules for macrophage-mediated inflammation in degenerative IVD.

Possible Homo sapiens genes, matched automatically to the figure's text: GLI2, CXCL8, IL6, RELA, SYT1, GORASP1, WNK1, MMP3, MMP1
